MNXR123332: phospholipase A2

Reaction: a 2-lysophosphatidylethanolamine + a fatty acid = a phosphatidylethanolamine + H2O
Not balanced or not checked.
Compounds:
- a 2-lysophosphatidylethanolamine (MNXM1107786; metacycM:2-LYSOPHOSPHATIDYLETHANOLAMINES), C6H13NO7P*, charge 0, SMILES [*]C(=O)OC[C@@H](O)COP(=O)([O-])OCC[NH3+]
- a fatty acid (MNXM739618; metacycM:Fatty-Acids), CO2*, charge -1, SMILES [*]C(=O)[O-]
- a phosphatidylethanolamine (MNXM734020; metacycM:L-1-PHOSPHATIDYL-ETHANOLAMINE), C7H12NO8P*2, charge 0, SMILES [*]C(=O)OC[C@H](COP(=O)([O-])OCC[NH3+])OC([*])=O
- H2O (WATER; mnx:WATER), H2O, charge 0, SMILES [H]O[H]
EC numbers: 3.1.1.4 (phospholipase A2)

The same reaction in each source database:
- MetaCyc RXN0-6725: a phosphatidylethanolamine + H2O => a fatty acid + a 2-lysophosphatidylethanolamine + H+
